Curated chemical-gene interactions, Comparative Toxicogenomics Database
Organism: Homo sapiens

Interactions in context:
- the compound inhibits the reaction [3-(2-hydroxy-4-(1,1-dimethylheptyl)phenyl)-4-(3-hydroxypropyl)cyclohexanol binds to and results in increased activity of CNR1 protein] (PMID 27429655)
- the compound inhibits the reaction [[3-(2-hydroxy-4-(1,1-dimethylheptyl)phenyl)-4-(3-hydroxypropyl)cyclohexanol binds to and results in increased activity of CNR1 protein] inhibits the reaction [Colforsin results in increased chemical synthesis of Cyclic AMP]] (PMID 27429655)
- the compound inhibits the reaction [3-(2-hydroxy-4-(1,1-dimethylheptyl)phenyl)-4-(3-hydroxypropyl)cyclohexanol binds to and results in increased activity of CNR2 protein] (PMID 27429655)
- the compound inhibits the reaction [[3-(2-hydroxy-4-(1,1-dimethylheptyl)phenyl)-4-(3-hydroxypropyl)cyclohexanol binds to and results in increased activity of CNR2 protein] inhibits the reaction [Colforsin results in increased chemical synthesis of Cyclic AMP]] (PMID 27429655)

Effects on cell and tissue processes:
- the compound results in increased micronucleus organization, in Spleen, Cell Line (PMID 32050487)

Compound: N-(1-adamantyl)-1-(5-fluoropentyl)-1H-indazole-3-carboxamide (MeSH C000603150)
